EC 3.4.21.39, chymase (SABIO-RK enzyme)
Other names: mast cell protease I; skeletal muscle protease; skin chymotryptic proteinase; mast cell serine proteinase, chymase; skeletal muscle (SK) protease
Class: Hydrolases > Acting on peptide bonds (peptide hydrolases) > Serine endopeptidases

Reactions measured:
- H2O + Angiotensin I <-> Angiotensin II + His-Leu
- H2O + Angiotensin I <-> Angiotensin II + Phe-Leu
- H2O + Angiotensin I <-> Angiotensin II + Ile-Leu
- H2O + Angiotensin I <-> Angiotensin II + Arg-Leu
- H2O + Angiotensin I <-> Angiotensin II + Ala-Leu
- H2O + Angiotensin I <-> Angiotensin II + His-Phe
- H2O + Angiotensin I <-> Angiotensin II + His-Ala
- H2O + Angiotensin I <-> Angiotensin II + His-Asp
- H2O + Angiotensin I <-> Angiotensin II + His-Val
- H2O + Angiotensin I <-> Angiotensin II + His-Arg
- H2O + Angiotensin I <-> Angiotensin II + His-Pro
- H2O + Angiotensin I <-> L-Histidine + Angiotensin II
- H2O + Angiotensin I <-> Angiotensin II + His-Leu-Val
- H2O + Angiotensin I <-> Angiotensin II + His-Leu-Val-IIe
- H2O + Angiotensin I <-> Angiotensin II + His-Leu-Val-IIe-His
- H2O + Angiotensin I <-> Angiotensin II + His-Leu-Val-IIe-His-Asn
- H2O + Neurotensin <-> Peptide + Ile-Leu